# Zinc finger protein SNAI1 (gene SNAI1, UniProt O95863, HMDBP14022); also called Protein snail homolog 1, Protein sna

Organism: Homo sapiens
Specific function: Involved in induction of the epithelial to mesenchymal transition (EMT), formation and maintenance of embryonic mesoderm, growth arrest, survival and cell migration. Binds to 3 E-boxes of the E-cadherin/CDH1 gene promoter and to the promoters of CLDN7 and KRT8 and, in association with histone demethylase KDM1A which it recruits to the promoters, causes a decrease in dimethylated H3K4 levels and represses transcription (PubMed:20389281, PubMed:20562920). The N-terminal SNAG domain competes with histone H3 for the same binding site on the histone demethylase complex formed by KDM1A and RCOR1, and thereby inhibits demethylation of histone H3 at 'Lys-4' (in vitro) (PubMed:20389281, PubMed:21300290, PubMed:23721412). During EMT, involved with LOXL2 in negatively regulating pericentromeric heterochromatin transcription (By similarity). SNAI1 recruits LOXL2 to pericentromeric regions to oxidize histone H3 and repress transcription which leads to release of heterochromatin component CBX5/HP1A, enabling chromatin reorganization and acquisition of mesenchymal traits (By similarity). Associates with EGR1 and SP1 to mediate tetradecanoyl phorbol acetate (TPA)-induced up-regulation of CDKN2B, possibly by binding to the CDKN2B promoter region 5'-TCACA-3. In addition, may also activate the CDKN2B promoter by itself.
Domains: zf-C2H2 (PF00096)

## Pathways
Adherens junction (map04520)

## Gene Ontology
Biological process: positive regulation of transcription, DNA-dependent; negative regulation of transcription from RNA polymerase II promoter; palate development; hair follicle morphogenesis; regulation of transcription from RNA polymerase II promoter; osteoblast differentiation; positive regulation of cell migration; mesoderm formation; cell migration; epithelial to mesenchymal transition; negative regulation of DNA damage response, signal transduction by p53 class mediator; left/right pattern formation; heterochromatin organization; positive regulation of epithelial to mesenchymal transition; aortic valve morphogenesis; cartilage morphogenesis; epithelial to mesenchymal transition involved in endocardial cushion formation; negative regulation of cell differentiation involved in embryonic placenta development; negative regulation of intrinsic apoptotic signaling pathway in response to DNA damage; negative regulation of vitamin D biosynthetic process; Notch signaling involved in heart development; regulation of bicellular tight junction assembly; trophoblast giant cell differentiation
Cellular component: cytosol; cytoplasm; nucleus; intracellular membrane-bounded organelle; nucleoplasm; centromeric heterochromatin; fibrillar center
Molecular function: metal ion binding; sequence-specific DNA binding transcription factor activity; E-box binding; RNA polymerase II core promoter proximal region sequence-specific DNA binding; kinase binding; sequence-specific double-stranded DNA binding; DNA-binding transcription repressor activity, RNA polymerase II-specific; RNA polymerase II transcription regulatory region sequence-specific DNA binding

## References
PMID 14702039, PMID 15489334, PMID 11780052, PMID 15448698, PMID 21406692, PMID 11245431, PMID 10543399, PMID 10585766, PMID 10655587, PMID 15833848, PMID 16096638, PMID 15836774, PMID 18331720, PMID 19386897, PMID 20389281, PMID 20959806, PMID 20121949, PMID 20385133, PMID 19955572, PMID 19923321, PMID 20305697, PMID 22128911, PMID 21454664, PMID 21577210, PMID 21952048, PMID 21300290, PMID 24699649, PMID 23721412